Reaction: (6S)-5,6,7,8-tetrahydrofolate (MNXM1103936) + 6 L-glutamate (MNXM741173) = Heptaglutamyl folate (THF) (MNXM5780) + 6 H2O (WATER)
Mass and charge balanced.
Compounds:
- (6S)-5,6,7,8-tetrahydrofolate (MNXM1103936; chebi:57453), C19H21N7O6, charge -2, SMILES NC1=NC2=C(N[C@@H](CNC3=CC=C(C(=O)N[C@@H](CCC(=O)[O-])C(=O)[O-])C=C3)CN2)C(=O)N1
- L-glutamate (MNXM741173; chebi:29985), C5H8NO4, charge -1, SMILES [NH3+][C@@H](CCC(=O)[O-])C(=O)[O-]
- Heptaglutamyl folate (THF) (MNXM5780; biggM:7thf), C49H57N13O24, charge -8, SMILES NC1=NC2=C(NC(CNC3=CC=C(C(=O)N(C(=O)CCC(N)C(=O)[O-])[C@](C(=O)CCC(N)C(=O)[O-])(C(=O)OC(=O)CCC(N)C(=O)[O-])C(C(=O)CCC(N)C(=O)[O-])(C(=O)CCC(N)C(=O)[O-])C(C(=O)[O-])C(=O)CCC(N)C(=O)[O-])C=C3)CN2)C([O-])=N1
- H2O (WATER; mnx:WATER), H2O, charge 0, SMILES [H]O[H]

The same reaction in each source database:
- BiGG: 6 L-Glutamate + 5,6,7,8-Tetrahydrofolate = 6 H2O H2O + Heptaglutamyl folate (THF)
- VMH: 6 Water + heptaglutamyl folate (THF) => 6 L-glutamate + 5,6,7,8-Tetrahydrofolate

Names: Gamma-Glutamyl Hydrolase

Source identifiers: BiGG r1383_1, VMH r1383
MetaNetX MNXR163359
